A proposed model for the cytotoxic mechanisms of action of subamolide B
Subamolide B Isolated from Medicinal Plant Cinnamomum subavenium Induces Cytotoxicity in Human Cutaneous Squamous Cell Carcinoma Cells through Mitochondrial and CHOP-Dependent Cell Death Pathways. Shu-Yi Yang, et al. Evid Based Complement Alternat Med. 2013;2013:630415. PMC3610371, Figure 7

A proposed model for the cytotoxic mechanisms of action of subamolide B. Subamolide B activates the cell death pathways mediated by FasL/Fas, mitochondria, and ER stress, as evidenced by FasL upregulation, BCL-2 downregulation/cytosolic release of cytochrome c, and induction of the UPR signaling pathway/CHOP upregulation, respectively. These cell death pathways lead to the activation of caspase-8, caspase-9, caspase-4, and caspase-3. Caspase activity and thus apoptosis are partially responsible for the cytotoxic activity of subamolide B, as cotreatment with the pan-caspase inhibitor z-VAD-fmk impairs but not abolishes subamolide B-induced cell death. FasL/Fas-mediated pathway appears dispensable for subamolide B's cytotoxic activity, since blockade of this pathway by c-FLIPL or the dominant-negative mutant of FADD (dnFADD) barely affects subamolide B-induced cell death. Conversely, BCL-2 overexpression or CHOP knockdown markedly enhances the survival of subamolide B-treated cells, confirming the requirement of mitochondrial and ER stress cell death pathways for subamolide B-induced cytotoxicity. Whether CHOP contributes to subamolide B's cytotoxic action through suppression of BCL-2 and/or upregulation of BIM requires further validation.

Candidate Homo sapiens genes, from OCR of the figure and alias matching: BCL2, FASLG, BCL2L11
